# chorismate mutase / prephenate dehydratase
KEGG ortholog K14170
Symbol: pheA
EC: 5.4.99.5, 4.2.1.51

[Reactions catalysed]
  L-Arogenate <=> L-Phenylalanine + H2O + CO2 (R00691)
  Prephenate <=> Phenylpyruvate + H2O + CO2 (R01373)
  Chorismate <=> Prephenate (R01715)

[Pathways]
  Phenylalanine, tyrosine and tryptophan biosynthesis (map00400)
  Metabolic pathways (map01100)
  Biosynthesis of secondary metabolites (map01110)
  Biosynthesis of amino acids (map01230)

[Modules]
  Phenylalanine biosynthesis, chorismate => phenylpyruvate => phenylalanine (M00024)
  Tyrosine biosynthesis, chorismate => HPP => tyrosine (M00025)
  Tyrosine biosynthesis, chorismate => arogenate => tyrosine (M00040)

[Functional classification]
  Enzymes > 4. Lyases > 4.2  Carbon-oxygen lyases > 4.2.1  Hydro-lyases > 4.2.1.51  prephenate dehydratase
  Enzymes > 5. Isomerases > 5.4  Intramolecular transferases > 5.4.99  Transferring other groups > 5.4.99.5  chorismate mutase

[Genes in model organisms]
  Escherichia coli K-12 MG1655: pheA
  Pseudomonas aeruginosa PAO1: pheA

[Cross-references]
  COG: COG1605 COG0077
  GO: 0004106 0004664

[References]
  Zhang S et al. Chorismate mutase-prephenate dehydratase from Escherichia coli. Study of catalytic and regulatory domains using genetically engineered proteins. J Biol Chem 273:6248-53 (1998) PMID:9497350
  Hudson GS and Davidson BE. Nucleotide sequence and transcription of the phenylalanine and tyrosine operons of Escherichia coli K12. J Mol Biol 180:1023-51 (1984) PMID:6396419
